Organism: Mus musculus
Source: CORUM 5.0

Subunits:
- Cdk4
- Cdkn2c

Complex: p18-Cdk4 complex